Mpc1 (MGI:MGI:1915240)
Organism: Mus musculus
Type: Gene Ontology causal activity model

Annotated activities:
- Mpc1 acts causally upstream of or within pyruvate decarboxylation to acetyl-CoA [curator inference: PMID 22628554]
- Mpc1 acts causally upstream of or within pyruvate import into mitochondria [genetic interaction: PMID 22628554]
- Mpc1 acts causally upstream of or within cellular response to leukemia inhibitory factor [expression pattern: PMID 20439489]
Other statements:
- Mpc1 (contributes to pyruvate transmembrane transporter activity) [genetic interaction: PMID 22628554]
- Mpc1 (located in mitochondrial inner membrane) [high throughput direct assay: PMID 12865426]
- Mpc1 (located in mitochondrion) [high throughput direct assay: PMID 18614015]